Ortholog: pre T-cell antigen receptor alpha
KEGG ortholog K06056
Symbol: PTCRA

## Pathways
Notch signaling pathway (map04330)
Transcriptional misregulation in cancer (map05202)

## Diseases
Primary immunodeficiency disease (H01725)

## Genes in model organisms
Homo sapiens (human): PTCRA
Mus musculus (house mouse): Ptcra
Rattus norvegicus (rat): Ptcra

## References
von Boehmer H. Unique features of the pre-T-cell receptor alpha-chain: not just a surrogate. Nat Rev Immunol 5:571-7 (2005) doi:10.1038/nri1636
